Organism: Neisseria gonorrhoeae (strain ATCC 700825 / FA 1090)

Sub-pathway: L-tryptophan from chorismate
Step 1 of 5: Anthranilate synthase component 1, gene trpE (NGO_0872), UniProt Q5F8B4, EC 4.1.3.27
  chorismate + L-glutamine = anthranilate + pyruvate + L-glutamate + H(+) [RHEA:21732]
  Cofactors: Mg(2+)
  Regulation: Feedback inhibited by tryptophan.
Step 2 of 5: Anthranilate phosphoribosyltransferase, gene trpD (NGO_1203), UniProt Q5F7H5, EC 2.4.2.18
  N-(5-phospho-beta-D-ribosyl)anthranilate + diphosphate = 5-phospho-alpha-D-ribose 1-diphosphate + anthranilate [RHEA:11768]
  Cofactors: Mg(2+)
  Evidence for the pathway: by sequence model
Step 3 of 5: N-(5'-phosphoribosyl)anthranilate isomerase, gene trpF (NGO_0261), UniProt Q5F9X5, EC 5.3.1.24
  N-(5-phospho-beta-D-ribosyl)anthranilate = 1-(2-carboxyphenylamino)-1-deoxy-D-ribulose 5-phosphate [RHEA:21540]
  Evidence for the pathway: by sequence model
Step 4 of 5: Indole-3-glycerol phosphate synthase, gene trpC (NGO_1721), UniProt Q5F645, EC 4.1.1.48
  1-(2-carboxyphenylamino)-1-deoxy-D-ribulose 5-phosphate + H(+) = (1S,2R)-1-C-(indol-3-yl)glycerol 3-phosphate + CO2 + H2O [RHEA:23476]
  Evidence for the pathway: by sequence model
Step 5 of 5: Tryptophan synthase alpha chain, gene trpA (NGO_0248), UniProt Q5F9Y6, EC 4.2.1.20
  (1S,2R)-1-C-(indol-3-yl)glycerol 3-phosphate + L-serine = D-glyceraldehyde 3-phosphate + L-tryptophan + H2O [RHEA:10532]
  Evidence for the pathway: by sequence model
Step 5 of 5: Tryptophan synthase beta chain, gene trpB (NGO_0274), UniProt Q5F9W3, EC 4.2.1.20
  (1S,2R)-1-C-(indol-3-yl)glycerol 3-phosphate + L-serine = D-glyceraldehyde 3-phosphate + L-tryptophan + H2O [RHEA:10532]
  Cofactors: pyridoxal 5'-phosphate
  Evidence for the pathway: by sequence model

Pathway: L-tryptophan biosynthesis (amino-acid biosynthesis) in Neisseria gonorrhoeae (strain ATCC 700825 / FA 1090).
